Organism: Homo sapiens
Source: PhosphoSitePlus kinase-substrate dataset
Notation: residue and position, then seven residues on each side, with modifiable residues in lower case

Substrates (2):
- INSIG1 (insulin induced gene 1): S207 LWWTFDRsRsGLGLG in INSIG (in vivo and in vitro)
- INSIG2 (insulin induced gene 2): S151 LWWTFDRsRSGFGLG in INSIG (in vivo and in vitro)

Kinase: PCK1 (phosphoenolpyruvate carboxykinase 1)
